Organism: Schizosaccharomyces pombe (strain 972 / ATCC 24843) (Fission yeast)

Member: Small ribosomal subunit protein mS47, gene snr1, UniProt O74802, EC 3.1.2.4
  3-hydroxy-2-methylpropanoyl-CoA + H2O = 3-hydroxy-2-methylpropanoate + CoA + H(+) [RHEA:20888]
  Location: Mitochondrion
  Function: Component of the mitochondrial ribosome (mitoribosome), a dedicated translation machinery responsible for the synthesis of mitochondrial genome-encoded proteins, including at least some of the essential transmembrane subunits of the mitochondrial respiratory chain. The mitoribosomes are attached to the mitochondrial inner membrane and translation products are cotranslationally integrated into the membrane. mS47/snr1 has enzymatic activity in vitro, and is able to catalyze the specific hydrolysis of 3-hydroxyisobutyryl-CoA (HIBYL-CoA). However, because the turnover rate of mS47/snr1 is only a fraction of that of the homologous mammalian enzyme, the physiological function of this activity remains unclear. Has an indirect role in endocytic membrane trafficking.
  Evidence for the pathway: by similarity

Pathway: L-valine degradation (amino-acid degradation) in Schizosaccharomyces pombe (strain 972 / ATCC 24843) (Fission yeast).
